An enzyme

## Reaction
2'-phospho-[ligated tRNA] + NAD+ = mature tRNA + ADP-ribose 1'',2''-phosphate + nicotinamide

## Substrates
2'-phospho-[ligated tRNA]; NAD+

## Products
mature tRNA; ADP-ribose 1'',2''-phosphate; nicotinamide

The enzyme described above: 2'-phosphotransferase
EC 2.7.1.160
Class: Transferases > Transferring phosphorus-containing groups > Phosphotransferases with an alcohol group as acceptor
Systematic name: 2'-phospho-[ligated tRNA]:NAD+ phosphotransferase
Also called: yeast 2'-phosphotransferase; Tpt1; Tpt1p; 2'-phospho-tRNA:NAD+ phosphotransferase

## Comment
Catalyses the final step of tRNA splicing in the yeast Saccharomyces cerevisiae [2]. The reaction takes place in two steps: in the first step, the 2'-phosphate on the RNA substrate is ADP-ribosylated, causing the relase of nicotinamide and the formation of the reaction intermediate, ADP-ribosylated tRNA [6]. In the second step, dephosphorylated (mature) tRNA is formed along with ADP ribose 1''-2''-cyclic phosphate. Highly specific for oligonucleotide substrates bearing an internal 2'-phosphate. Oligonucleotides with only a terminal 5'- or 3'-phosphate are not substrates [1].

## Orthologs
2'-phosphotransferase (TRPT1, TPT1, K10669): human TRPT1; budding yeast TPT1; Arabidopsis emb1067, AT5G23600

## History
EC 2.7.1.160 created 2006

## References
Steiger MA et al. Substrate recognition by a yeast 2'-phosphotransferase involved in tRNA splicing and by its Escherichia coli homolog. Biochemistry 40:14098-105 (2001) PMID:11705403
Spinelli SL et al. Transient ADP-ribosylation of a 2'-phosphate implicated in its removal from ligated tRNA during splicing in yeast. J Biol Chem 274:2637-44 (1999) PMID:9915792
Culver GM et al. A 2'-phosphotransferase implicated in tRNA splicing is essential in Saccharomyces cerevisiae. J Biol Chem 272:13203-10 (1997) PMID:9148937
McCraith SM and Phizicky EM. An enzyme from Saccharomyces cerevisiae uses NAD+ to transfer the splice junction 2'-phosphate from ligated tRNA to an acceptor molecule. J Biol Chem 266:11986-92 (1991) PMID:2050693
Hu QD et al. A human homolog of the yeast gene encoding tRNA 2'-phosphotransferase: cloning, characterization and complementation analysis. Cell Mol Life Sci 60:1725-32 (2003) PMID:14504659
Steiger MA et al. Analysis of 2'-phosphotransferase (Tpt1p) from Saccharomyces cerevisiae: evidence for a conserved two-step reaction mechanism. RNA 11:99-106 (2005) PMID:15611300
Sawaya R et al. Structure-function analysis of the yeast NAD+-dependent tRNA 2'-phosphotransferase Tpt1. RNA 11:107-13 (2005) PMID:15611301
Kato-Murayama M et al. Crystal structure of the RNA 2'-phosphotransferase from Aeropyrum pernix K1. J Mol Biol 348:295-305 (2005) PMID:15811369
